EC 2.3.1.196: benzyl alcohol O-benzoyltransferase

Reaction catalysed:
- benzyl alcohol + benzoyl-CoA = benzyl benzoate + CoA
Comments:
- The enzyme is involved in volatile benzenoid and benzoic acid biosynthesis.
- The enzyme from Petunia hybrida also catalyzes the formation of 2-phenylethyl benzoate from benzoyl-CoA and 2-phenylethanol.
- The apparent catalytic efficiency of the enzyme from Petunia hybrida with benzoyl-CoA is almost 6-fold higher than with acetyl-CoA.
Class: Transferases (EC 2.-.-.-) > Acyltransferases (EC 2.3.-.-) > Transferring groups other than amino-acyl groups (EC 2.3.1.-)
Rhea reactions: benzyl alcohol + benzoyl-CoA = benzyl benzoate + CoA (RHEA:30411)
Pathways recorded on its proteins:
- Aromatic compound metabolism; benzoyl-CoA degradation (1)

Swiss-Prot proteins (4 in 4 organisms):
- Clarkia breweri (Fairy fans) (Eucharidium breweri): Q8GT21
- Nicotiana tabacum (Common tobacco): HSR201 (Q8GT20)
- Petunia hybrida (Petunia): BEBT1 (Q6E593)
- Vitis labrusca (Concord grape): AMAT (Q3ZPN4)
